Transport systems of one family in the Transporter Classification Database (Pore-Forming Toxins (Proteins and Peptides)).

β-Conglycinin α-chain of 639 aas. A pore-forming 20 aa peptide that forms pores in bacterial membranes, 7a16 (FQTLFKNQYGHVRVLQRFNK), was derived from this protein (Xiang et al. 2016).
  Example: β-Conglycinin α-chain of Glycine max (Soybean) (Glycine hispida)
  Substrates: molecule
  Protein: CG-1 (P11827) - Beta-conglycinin alpha' subunit - Glycine max (Soybean) (Glycine hispida) - 3 TMS - Vacuole
  Structures: 1UIK

Glycinin A3 subunit of 516 aas. A pore-forming 20 aa peptide that forms pores in bacterial membranes, G5466 (VFKTHHNAVSSYIKDVFRVI), was derived from this protein (Xiang et al. 2016).
  Example: Glycinin A3 subunit of Glycine max (Soybean) (Glycine hispida)
  Substrates: molecule
  Protein: GY5 (P04347) - Glycinin G5 - Glycine max (Soybean) (Glycine hispida) - 1 TMS - Vacuole
  Structures: 1OD5, 2D5F, 2D5H

Together, these records describe The Soybean Glycinin-derived Pore-forming Peptide (SGPP) Family (TC 1.C.121).